N,N,N-trimethylglycyl-CoA (cpd41425) in ModelSEED biochemistry

formula C26H42N8O17P3S, charge -3; SMILES CC(C)(COP(=O)([O-])OP(=O)([O-])OC[C@H]1O[C@@H](n2cnc3c(N)ncnc32)[C@H](O)[C@@H]1OP(=O)([O-])[O-])[C@@H](O)C(=O)NCCC(=O)NCCSC(=O)C[N+](C)(C)C; InChIKey YKDFVXJTYIVYPM-ZMHDXICWSA-K

Synonyms: betainyl-CoA; glycinebetainyl-CoA(3-); glycylbetainyl-CoA(3-)

MetaCyc CPD-22401; ChEBI 85405

Formed in:
- CoA + 3-dehydrocarnityl-CoA <=> Acetyl-CoA + N,N,N-trimethylglycyl-CoA (rxn52145)
- Acetyl-CoA + 3-Dehydrocarnitine <=> Acetoacetate + N,N,N-trimethylglycyl-CoA (rxn52392)
Consumed in:
- H2O + N,N,N-trimethylglycyl-CoA => CoA + H+ + BET (rxn52146)